MetaCyc pathway: toluene degradation III (aerobic) (via p-cresol)

12 reactions in ModelSEED biochemistry, ordered through shared intermediates.

1. rxn00598 | Succinyl-CoA:acetyl-CoA C-acyltransferase | Acetyl-CoA + Succinyl-CoA <=> CoA + 3-Oxoadipyl-CoA | EC 2.3.1.-, 2.3.1.16, 2.3.1.174; dG'0 7.6 +/- 0.7 kcal/mol (eQuilibrator)
2. rxn02143 | Succinyl-CoA:3-oxoadipate CoA-transferase | Succinyl-CoA + 3-Oxoadipate <=> Succinate + 3-Oxoadipyl-CoA | EC 2.8.3.6; dG'0 2.8 +/- 1.5 kcal/mol (dGPredictor)
3. rxn02369 | 2-Carboxy-2,5-dihydro-5-oxofuran-2-acetate lyase (decyclizing) | 4-Carboxymuconolactone <=> H+ + 3-Carboxy-cis,cis-muconate | EC 5.5.1.2
4. rxn02483 | 4-Carboxymuconolactone carboxy-lyase | 4-Carboxymuconolactone => CO2 + 3-oxoadipate-enol-lactone | EC 4.1.1.44
5. rxn02144 | 4-carboxymethylbut-3-en-4-olide enol-lactonohydrolase | H2O + 3-oxoadipate-enol-lactone <=> 3-Oxoadipate | EC 3.1.1.24
6. rxn27336 | toluene-3-monooxygenase | NADH + O2 + H+ + Toluol => H2O + NAD + p-Cresol | EC 1.14.13.-
7. rxn45856 | unnamed reaction | H2O + p-Cresol + 2 Oxidized-Azurins <=> 2 H+ + 4-Hydroxy-benzylalcohol + 2 Reduced-Azurins
8. rxn47429 | unnamed reaction | 4-Hydroxy-benzylalcohol + 2 Oxidized-Azurins <=> 2 H+ + p-Hydroxybenzaldehyde + 2 Reduced-Azurins
9. rxn00958 | 4-Hydroxybenzaldehyde:NADP+ oxidoreductase | H2O + NADP + p-Hydroxybenzaldehyde => NADPH + 2 H+ + 4-Hydroxybenzoate | EC 1.2.1.7; dG'0 -8.4 +/- 0.4 kcal/mol (eQuilibrator)
10. rxn00962 | 4-hydroxybenzoate,NADPH:oxygen oxidoreductase (3-hydroxylating) | NADPH + O2 + H+ + 4-Hydroxybenzoate => H2O + NADP + Protocatechuate | EC 1.14.13.2, 1.14.13.33
11. rxn01192 | Protocatechuate:oxygen 3,4-oxidoreductase (decyclizing) | O2 + Protocatechuate => 2 H+ + 3-Carboxy-cis,cis-muconate | EC 1.13.11.3
12. rxn27337 | TOLUENE-4-MONOOXYGENASE-RXN.c | O2 + Toluol + Donor-H2 <=> H2O + p-Cresol + Acceptor | EC 1.14.13.-

Classes: Toluene Degradation; Aromatic Compound Degradation; Degradation/Utilization/Assimilation

Contained in: superpathway of aerobic toluene degradation

Contains: 3-oxoadipate degradation; 4-methylphenol degradation to protocatechuate; protocatechuate degradation II (ortho-cleavage pathway); toluene degradation to 4-methylphenol